ABCC9-KCNJ11 complex
Homo sapiens, CORUM

ATP-sensitive K+ channels (KATP) are inwardly-rectifying potassium channels, broadly expressed throughout the body. KATP is regulated by adenine nucleotides, characteristically being activated by falling ATP and rising ADP levels thus playing an important physiological role by coupling cellular metabolism with membrane excitability. The hetero-octameric channel complex is formed of 4 pore-forming inward rectifier Kir6.x subunits (Kir6.1 or Kir6.2) and 4 regulatory sulfonylurea receptor subunits (SUR1, SUR2A, or SUR2B) (PMID: 34247283).

Synonyms: KIR6.2-SUR2A complex
Functions: regulation of potassium ion transmembrane transport
Drugs: The minoxidil acts as an activator of the Kir6/SUR2 channel upon selective binding to SUR2 and does not generate significant side effects even at high doses (PMID: 32457608). The pinacidil Kir6.2/SUR2A currents in Xenopus oocytes transfected with mouse Kir6.2 and SUR2A genes (PMID: 11093769).
Cell line: COS cells, cardiomyocytes
Purification: experimental interaction detection
Reference: PMID 9831708

Subunits (2):
- KCNJ11 (potassium inwardly rectifying channel subfamily J member 11): ATP-sensitive inward rectifier potassium channel 11; 4 copies
- ABCC9 (ATP binding cassette subfamily C member 9): ATP-binding cassette sub-family C member 9; 4 copies
